EC 3.5.3.16: methylguanidinase

Class: Hydrolases (EC 3.-.-.-) > Acting on carbon-nitrogen bonds, other than peptide bonds (EC 3.5.-.-) > In linear amidines (EC 3.5.3.-)
Reaction catalysed:
- methylguanidine + H2O = urea + methylamine
Rhea reactions: methylguanidine + H2O = urea + methylamine (RHEA:11764)
Comments:
- Acts on other alkylguanidines, very slowly.
